MNXR153897: Efflux of 31-O-desmethyl tacrolimus into intestinal lumen by ABC transporter

Reaction: 31-O-demethyl-FK-506 (MNXM14645) [side 1] + H(+) (MNXM1) [side 2] + ADP (MNXM40333) [side 2] + phosphate (MNXM9) [side 2] = 31-O-demethyl-FK-506 (MNXM14645) [side 2] + ATP (MNXM3) [side 2] + H2O (WATER) [side 2]
Mass and charge balanced. Transport between compartments.

The same reaction in each source database:
- BiGG 31DMTtu (Efflux of 31-O-desmethyl tacrolimus into intestinal lumen by ABC transporter): ADP C10H12N5O10P2 [cytosol] + H+ [cytosol] + Phosphate [cytosol] + 31-DMT or M-II, 31-O-desmethyl tacrolimus [extracellular] = ATP C10H12N5O13P3 [cytosol] + H2O H2O [cytosol] + 31-DMT or M-II, 31-O-desmethyl tacrolimus [cytosol]
